GCA (grancalcin, EF-hand calcium binding protein)
Signalling relations curated in SPIKE. Organism: Homo sapiens.

- Upstream: MIR489 inhibits (-) GCA. Luciferase activity assay [Schoolmeesters 2009, PMID 19440384]
- Upstream: MIR27A inhibits (-) GCA. Luciferase activity assay [Schoolmeesters 2009, PMID 19440384]
- Interacts with: RBFOX1 (Y2H) [PMID 16713569]; LCP1 (IP) [PMID 16713569]; SRI (IP) [PMID 16713569]; ATXN1 (IP) [PMID 16713569]